Reaction: 2 H(+) + 2,2',3-trihydroxy-3'-methoxy-5,5'-dicarboxybiphenyl + O2 = 4-[2-(5-Carboxy-2-hydroxy-3-methoxyphenyl)-2-oxoethylidene]-2-hydroxy-2-pentenedioate
Mass and charge balanced.

The same reaction in each source database:
- KEGG: 2,2',3-Trihydroxy-3'-methoxy-5,5'-dicarboxybiphenyl + Oxygen <=> 4-[2-(5-Carboxy-2-hydroxy-3-methoxyphenyl)-2-oxoethylidene]-2-hydroxy-2-pentenedioate

Names: 2,2',3-trihydroxy-3'-methoxy-5,5'-dicarboxybiphenyl:oxygen 1,2-oxidoreductase (decyclizing)

Source identifiers: KEGG R09276
MetaNetX MNXR112711
